Catsper4 (MGI:MGI:3043288)
Organism: Mus musculus
Type: Gene Ontology causal activity model

Annotated activities:
- Catsper4 acts causally upstream of or within sperm capacitation [PMID 17227845]
- Catsper4 acts causally upstream of or within sodium ion transport (occurs in sperm) [PMID 17227845]
- Catsper4 acts causally upstream of or within flagellated sperm motility [PMID 17227845]
- Catsper4 has protein binding; input Catsper1 [PMID 17227845]
- Catsper4 has voltage-gated calcium channel activity; occurs in sperm [PMID 17227845]
Other statements:
- Catsper4 (located in acrosomal vesicle (part of sperm)) [PMID 16107607]
- Catsper4 (located in acrosomal vesicle (part of spermatid)) [PMID 16107607]
- Catsper4 (located in sperm principal piece (part of sperm)) [PMID 17227845]